Kinase or kinase group: CK2 beta
Species: Homo sapiens
Database: Phospho.ELM

Substrates and sites (2):
- CSNK2B (casein kinase 2 beta): S2 MSSSEEVSWISW; S3 MSSSEEVSWISWF; PMID 1939094
- SRPK1 (SRSF protein kinase 1): S222 LPEQEEEILGSDDDEQEDPND; S726 ATGDYLFEPHSGEEYTRDEDH; PMID 12565829
